Pathway figure: Understanding the Pathophysiology of Exosomes in Schistosomiasis: A New Direction for Disease Control and Prevention
Paper: Understanding the Pathophysiology of Exosomes in Schistosomiasis: A New Direction for Disease Control and Prevention. Yue Yuan, et al. Front Immunol. 2021;12:634138. PMC8242937, F1

Caption: The biology and functions of exosomes in schistosomiasis. Exosomes are vesicles that are formed by the inward budding of the multivesicular body (MVB) membrane. Cargo sorting systems include an ESCRT -dependent pathway (especially for ubiquitylated protein) and an ESCRT-independent pathway (e.g., lipid raft-mediated and ceramide-dependent pathways). Exosomes are secreted following MVB fusion with the cell membrane. Exosomes interact with and are taken up by target cells in different ways, including receptor-mediated endocytosis and direct fusion with the plasma membrane. Exosomes can be regarded as delivering vehicles for several biological processes in schistosomiasis. They transfer antigens, proteins and RNA to modulate immune responses, gene expression, and metabolic processes. Exosomes are also involved in the transfer of lipids to recognize TLRs, thus participating in tissue repair.
